RIMBP3: innate immunity interactions
Curated in InnateDB. Organism: Homo sapiens.

- AES interacts with RIMBP3 (physical association). two hybrid, PMID 25416956
- AQP1 interacts with RIMBP3 (physical association). two hybrid, PMID 25416956